Complex: TLR2-TLR6 toll-like receptor complex
Organism: Homo sapiens
Complex Portal accession: CPX-892
Assembly: Heterodimer

Type I membrane receptor that plays a crucial role in innate immunity by recognizing conserved patterns in diverse microbial molecules including lipoproteins, lipopeptides, lipopolysaccharide, flagellin, and nucleic acids.TLR1-TLR6 mainly recognizes diacylated lipopeptides deriving from microorganisms, in particular bacteria and viruses. Ligand binding triggers conformational changes and subsequent recruitment of adaptor proteins which execute downstream signal transduction.

Properties: Ligand binding causes the TLR molecules to reorient their TIR domains (IPR000157), which allow docking of TIR containing proteins, such as MYD88 (Q99836) through TIR-TIR interactions.

Gene Ontology: plasma membrane (GO:0005886); Toll-like receptor 2-Toll-like receptor 6 protein complex (GO:0035355); transmembrane signaling receptor activity (GO:0004888); diacyl lipopeptide binding (GO:0042498); toll-like receptor TLR6:TLR2 signaling pathway (GO:0038124); innate immune response (GO:0045087)

Components:
TLR2 (Toll-like receptor 2, UniProt O60603), 1 copy
TLR6 (Toll-like receptor 6, UniProt Q9Y2C9), 1 copy

Ligands: Diacylated lipopeptides (CHEBI:46896)
Reactome: R-HSA-168949
ChEMBL targets: CHEMBL3301399
Evidence: physical interaction evidence used in manual assertion (ECO:0000353); intact:EBI-16877831
References: PMID 34180006, PMID 33576548